GPR143 in melanocytes and retinal pigment epithelium cells
Organism: Homo sapiens. WikiPathways WP4941.
Classified as: melanocyte; disease pathway; ocular albinism; retinal pigment epithelial cell

A disease model demonstrating the potential place of the GPR143 gene in the pathogenesis of ocular albinism type 1. The latter shows the interactions between GPR143 and the different genes responsible for melanogenesis as well as growth factors such as SERPINF1 and VEGF in melanocytes or the retinal pigment epithelium.

How the pathway is wired:
- POMC stimulates MC1R (PMID 20381640, 7757071)
- MC1R binds GNAS
- GNAS stimulates (ADCY9, ADCY4, ADCY2)
- ASIP inhibits MC1R (PMID 20381640, 7757071)
- Dopamine inhibits GPR143 (PMID 18828673)
- GPR143 leads to MITF (PMID 27720922)
- GPR143 stimulates (GNAQ, GNA15) (PMID 28632878, 16524428)
- GPR143 leads to SERPINF1 (dashed line; PMID 29761529, 32276449)
- GPR143 leads to VEGFA (dashed line)
- L-tyrosine leads to L-DOPA (catalysed by TYR; PMID 28911859)
- L-tyrosine leads to DQ
- L-DOPA leads to DQ
- L-DOPA stimulates GPR143 (PMID 28632878, 18828673)
- DQ leads to Dopachrome (Spontaneous cyclazation; PMID 28911859)
- Dopachrome leads to DHI (Spontaneous Decarboxylation; PMID 28911859)
- Dopachrome leads to DHICA (catalysed by DCT; PMID 28911859)
- DHI leads to IQ
- CREB1 leads to CREB1 (catalysed by PRKACA; PMID 2573431)
- ATP is converted to (cAMP, PPi) (catalysed by (ADCY9, ADCY4, ADCY2))
- (cAMP, PPi) binds (PRKACB, PRKACA, PRKACG) (PMID 2573431)
- MITF -> MITF (transcription/translation) (catalysed by CREB1; PMID 31949887)
- DCT -> TYRP1:DCT:TYR complex (transcription/translation) (stimulated by MITF; PMID 27720922, 20201954)
- TYRP1 stimulates TYR (PMID 28911859)
- DCT stimulates TYR (PMID 28911859)
- GPR143 -> GPR143 (transcription/translation)
- GNA15 stimulates (PLCB1 (LOC105372522), PLCB3, PLCB2, PLCB4) (PMID 16524428)
- (PLCB1 (LOC105372522), PLCB3, PLCB2, PLCB4) is converted to DAG
- DAG stimulates PRKCB (PMID 27428965)
- PRKCB stimulates TYR (PMID 27428965)
- (PMEL, MLANA) -> PMEL:MART-1 (MLANA) complex (transcription/translation) (stimulated by MITF; PMID 28911859, 30705290, 20201954)
- MART-1 (MLANA) leads to GPR143 (PMID 19717472)
- MART-1 (MLANA) leads to PMEL (PMID 19717472)
- (ARRB2, ARRB1) leads to GPR143 (dashed line; commonly accepted that arrestins can directly induce GPCR degradation by a process distinct from internalization, i.e. by promoting receptor ubiquitination through recruitment of E3 ligases and subsequent lysosomal and/or proteasomal-mediated destruction; PMID 16524428)
- PLCB4 leads to IP3 (PMID 16524428)
- IP3 stimulates ITPR1
- ITPR1 leads to Ca²⁺
- Ca²⁺ stimulates PRKCB (PMID 27428965)

Also drawn, without a connecting line: TYRP1; TYR

Members (30): ADCY9, SERPINF1, PMEL, GNAQ, PRKACB, TYRP1, GNA15, ADCY4, ASIP, VEGFA, POMC, PRKACA, ARRB2, PRKACG, DCT, TYR, ADCY2, LOC105372522, ARRB1, GNAS, MITF, MC1R, PLCB3, PLCB2, GPR143, CREB1, PLCB4, PRKCB, MLANA, ITPR1

Compounds: IP3 (CHEBI:18228), cAMP (CHEBI:17489), Ca²⁺ (CHEBI:29108), L-tyrosine (CHEBI:17895), Dopachrome (HMDB0012931), L-DOPA (CHEBI:15765), DHICA (CHEBI:2003), ATP (CHEBI:30616), IQ (CHEBI:27406), PPi (CHEBI:29888), DAG (CHEBI:17815), Dopamine (CHEBI:18243), DQ (CHEBI:16852), DHI (CHEBI:27404)

Notes on components:
- CREB1: phosphorylated by PRKACA/B/G
Literature for components:
- PRKCB: PMID 27428965
References:
- Schiaffino MV (2010) Signaling pathways in melanosome biogenesis and pathology. Int J Biochem Cell Biol. PMID 20381640
- D'Mello SA et al. (2016) Signaling Pathways in Melanogenesis. Int J Mol Sci. PMID 27428965
- Innamorati G et al. (2006) The melanosomal/lysosomal protein OA1 has properties of a G protein-coupled receptor. Pigment Cell Res. PMID 16524428
- Wilson BD et al. (1995) Structure and function of ASP, the human homolog of the mouse agouti gene. Hum Mol Genet. PMID 7757071
- Figueroa AG et al. (2020) A G-Protein Coupled Receptor and Macular Degeneration. Cells. PMID 32276449
- Möller K et al. (2019) MITF has a central role in regulating starvation-induced autophagy in melanoma. Sci Rep. PMID 30705290
- . PMID 28632878
- . PMID 31949887
- McKay BS (2019) Pigmentation and vision: Is GPR143 in control? J Neurosci Res. PMID 29761529
- Giordano F et al. (2009) The ocular albinism type 1 (OA1) G-protein-coupled receptor functions with MART-1 at early stages of melanogenesis to control melanosome identity and composition. Hum Mol Genet. PMID 19717472
- Vachtenheim J et al. (2010) "Transcription physiology" of pigment formation in melanocytes: central role of MITF. Exp Dermatol. PMID 20201954
- Pillaiyar T et al. (2017) Recent development of signaling pathways inhibitors of melanogenesis. Cell Signal. PMID 28911859
- Hoashi T et al. (2005) MART-1 is required for the function of the melanosomal matrix protein PMEL17/GP100 and the maturation of melanosomes. J Biol Chem. PMID 15695812
- Lopez VM et al. (2008) L-DOPA is an endogenous ligand for OA1. PLoS Biol. PMID 18828673
- De Filippo E et al. (2017) Interaction between G Protein-Coupled Receptor 143 and Tyrosinase: Implications for Understanding Ocular Albinism Type 1. J Invest Dermatol. PMID 27720922
- Gonzalez GA et al. (1989) Cyclic AMP stimulates somatostatin gene transcription by phosphorylation of CREB at serine 133. Cell. PMID 2573431